Pathway: dUMP biosynthesis
Organism: Anaplasma phagocytophilum (strain HZ)

Class: Pyrimidine metabolism

Sub-pathway: dUMP from dCTP (dUTP route)
Step 1 of 2: dCTP deaminase, gene dcd (APH_0130), UniProt Q2GLJ4, EC 3.5.4.13
  dCTP + H2O + H(+) = dUTP + NH4(+) [RHEA:22680]
  Evidence for the pathway: by sequence model
